microRNA: hsa-miR-342-3p
Species: Homo sapiens
Database: miRTarBase
Content: experimentally tested microRNA to target interactions; genes are those of the organism named

Repressed targets with strong evidence (20):
- AGR2 (anterior gradient 2, protein disulphide isomerase family member): Luciferase reporter assay, Western blotting, qRT-PCR, Flow cytometry; PMID 32493835
- ANXA2 (annexin A2): Luciferase reporter assay, qRT-PCR, Western blotting (site uccccguggccaucccUGUGAGg); PMID 34055578
- BIRC6 (baculoviral IAP repeat containing 6): Luciferase reporter assay, Western blot; PMID 26919240
- BMP7 (bone morphogenetic protein 7): Luciferase reporter assay, Northern blot, qRT-PCR; PMID 21172025
- CTBP2 (C-terminal binding protein 2): Luciferase reporter assay, qRT-PCR, Western blot; PMID 25895816
- DNMT1 (DNA methyltransferase 1): Luciferase reporter assay, qRT-PCR, Western blot (site CTGACATGAAGCTGTTGTGTGAG); Luciferase reporter assay, Microarray, qRT-PCR, Western blot; PMID 21565830, 27302063
- E2F1 (E2F transcription factor 1): Luciferase reporter assay, qRT-PCR, Western blot; PMID 26483346
- GEMIN4 (gem nuclear organelle associated protein 4): Luciferase reporter assay, Northern blot, qRT-PCR; PMID 21172025
- ID4 (inhibitor of DNA binding 4): Luciferase reporter assay, qRT-PCR, Western blot (site AGAGAUGUUCUAUAAGUGUGAGA); PMID 24475217
- IKBKG (inhibitor of nuclear factor kappa B kinase regulatory subunit gamma): qRT-PCR, Western blot; PMID 25580008
- LINC00460 (long independently transcribed non-coding RNA 460): Luciferase reporter assay, Western blotting, Immunohistochemistry (IHC), qRT-PCR, Flow cytometry; PMID 32493835
- MAP1LC3B (microtubule associated protein 1 light chain 3 beta): Luciferase reporter assay, Western blotting, qRT-PCR (site CUGUGUGAGA); PMID 33076962
- MAPK1 (mitogen-activated protein kinase 1): Luciferase reporter assay, Western blotting, qRT-PCR; PMID 32248545
- MTDH (metadherin): Luciferase reporter assay, Western blot; PMID 28112756
- MTOR (mechanistic target of rapamycin kinase): Luciferase reporter assay, qRT-PCR, Western blotting; PMID 34055578
- SOX6 (SRY-box transcription factor 6): Luciferase reporter assay, qRT-PCR, Western blotting (site UAAUUGUUUCGUAAAGUGUGAGA); PMID 31746345
- SREBF1 (sterol regulatory element binding transcription factor 1): Luciferase reporter assay, qRT-PCR, Western blot; PMID 23951060
- SREBF2 (sterol regulatory element binding transcription factor 2): Luciferase reporter assay, qRT-PCR, Western blot; PMID 23951060
- TAB2 (TGF-beta activated kinase 1 (MAP3K7) binding protein 2): qRT-PCR, Western blot; PMID 25580008
- TAB3 (TGF-beta activated kinase 1 (MAP3K7) binding protein 3): qRT-PCR, Western blot; PMID 25580008

Weak evidence from CLASH, PMID 23622248 (80):
ABL1 ACTG1 APTX ARIH2 ATF4 ATXN7 BPTF CANX CAVIN1 CBX1 CCDC6 CCND2 CRB2 CXADR EEF1A2 EEF2 EPB41 EXOSC1 FAM3C FIBP FIGN FN3KRP FOSL2 GART GJA1
GOT2 GTF2H2C HARS1 HNRNPC IDH3B IDS INO80D ISOC2 JUN KCTD15 KPNA2 METTL2A NABP2 NAPG NCAN NGRN NOP2 PA2G4 PPIE PRKCE PRKCSH PSAT1 PWP2 RALGAPB RFX3
RPL15 RPL26 RPL27A RPS3A RPS9 RRM2 SF3B2 SF3B3 SLC30A9 SLC6A12 SOD2 STRN TACC1 TCF3 TCP1 TMEM98 TNS3 TOMM70 TRAP1 TRERF1 TRMT61A TUT1 VAPB VPS35 XPOT
ZC3H12C ZFC3H1 ZNF430 ZNF766 ZSCAN29

Weak evidence from HITS-CLIP, PMID 19536157 (29):
- ACOX1 (acyl-CoA oxidase 1)
- CCDC59 (coiled-coil domain containing 59)
- CYP4F11 (cytochrome P450 family 4 subfamily F member 11)
- DNAJC9 (DnaJ heat shock protein family (Hsp40) member C9)
- ESCO1 (establishment of sister chromatid cohesion N-acetyltransferase 1)
- F9 (coagulation factor IX)
- GALNT10 (polypeptide N-acetylgalactosaminyltransferase 10)
- HMBOX1 (homeobox containing 1)
- IFNAR2 (interferon alpha and beta receptor subunit 2)
- KCNK1 (potassium two pore domain channel subfamily K member 1)
- KCTD16 (potassium channel tetramerization domain containing 16)
- LETMD1 (LETM1 domain containing 1)
- LIPG (lipase G, endothelial type)
- LRPAP1 (LDL receptor related protein associated protein 1)
- LSAMP (limbic system associated membrane protein)
- MAPKBP1 (mitogen-activated protein kinase binding protein 1)
- MLXIP (MLX interacting protein)
- MTRF1L (mitochondrial translation release factor 1 like)
- NOAZFP (nucleolar atypical zinc finger)
- PGPEP1 (pyroglutamyl-peptidase I)
- PKNOX1 (PBX/knotted 1 homeobox 1)
- PTPRN2 (protein tyrosine phosphatase receptor type N2)
- SLC25A26 (solute carrier family 25 member 26)
- TFRC (transferrin receptor)
- TMED9 (transmembrane p24 trafficking protein 9)
- TMLHE (trimethyllysine hydroxylase, epsilon)
- TP53INP2 (tumor protein p53 inducible nuclear protein 2)
- ZBTB39 (zinc finger and BTB domain containing 39)
- ZNF780A (zinc finger protein 780A)

Weak evidence from HITS-CLIP, PMID 23313552 (7):
- AIFM2 (AIF family member 2, ferroptosis suppressor)
- DGS2 (DiGeorge syndrome/velocardiofacial syndrome complex 2)
- FNDC3B (fibronectin type III domain containing 3B)
- H2BC11 (H2B clustered histone 11)
- RGS4 (regulator of G protein signaling 4)
- WAC (WW domain containing adaptor with coiled-coil)
- ZBTB46 (zinc finger and BTB domain containing 46)

Weak evidence from HITS-CLIP, PMID 23824327 (108):
- ACOT9 (acyl-CoA thioesterase 9)
- ACVR1B (activin A receptor type 1B)
- ANTXR2 (ANTXR cell adhesion molecule 2)
- ASAH2B (N-acylsphingosine amidohydrolase 2B)
- ATP6V0E1 (ATPase H+ transporting V0 subunit e1)
- ATP6V1G3 (ATPase H+ transporting V1 subunit G3)
- C1QTNF6 (C1q and TNF related 6)
- C2orf72 (chromosome 2 open reading frame 72)
- CDK6 (cyclin dependent kinase 6)
- CHD9 (chromodomain helicase DNA binding protein 9)
- CLN8 (CLN8 transmembrane ER and ERGIC protein)
- CLSTN3 (calsyntenin 3)
- CRIM1 (cysteine rich transmembrane BMP regulator 1)
- CRLF1 (cytokine receptor like factor 1)
- DARS1 (aspartyl-tRNA synthetase 1)
- DCAF12 (DDB1 and CUL4 associated factor 12)
- DIAPH1 (diaphanous related formin 1)
- DRC5 (dynein regulatory complex subunit 5)
- DUSP6 (dual specificity phosphatase 6)
- EIF1AD (eukaryotic translation initiation factor 1A domain containing)
- EMC7 (ER membrane protein complex subunit 7)
- F11R (F11 receptor)
- FAM107A (family with sequence similarity 107 member A)
- FOXJ3 (forkhead box J3)
- FPR1 (formyl peptide receptor 1)
- GGCX (gamma-glutamyl carboxylase)
- GPRASP3 (G protein-coupled receptor associated sorting protein family member 3)
- GRID1 (glutamate ionotropic receptor delta type subunit 1)
- HDAC9 (histone deacetylase 9)
- HIPK3 (homeodomain interacting protein kinase 3)
- HUNK (hormonally up-regulated Neu-associated kinase)
- IGF1R (insulin like growth factor 1 receptor)
- IGF2R (insulin like growth factor 2 receptor)
- IGFBP5 (insulin like growth factor binding protein 5)
- IKZF3 (IKAROS family zinc finger 3)
- IREB2 (iron responsive element binding protein 2)
- KIF13A (kinesin family member 13A)
- KIF3A (kinesin family member 3A)
- LMX1A (LIM homeobox transcription factor 1 alpha)
- LONRF1 (LON peptidase N-terminal domain and ring finger 1)
- MEAK7 (MTOR associated protein MEAK7)
- MMAB (metabolism of cobalamin associated B)
- MPIG6B (megakaryocyte and platelet inhibitory receptor G6b)
- MRRF (mitochondrial ribosome recycling factor)
- MYORG (myogenesis regulating glycosidase)
- NBPF14 (NBPF member 14)
- NDRG1 (N-myc downstream regulated 1)
- NEURL1B (neuralized E3 ubiquitin protein ligase 1B)
- NFASC (neurofascin)
- NUDT19 (nudix hydrolase 19)
- OR7D2 (olfactory receptor family 7 subfamily D member 2)
- OSMR (oncostatin M receptor)
- PAGR1 (PAXIP1 associated glutamate rich protein 1)
- PHKG2 (phosphorylase kinase catalytic subunit gamma 2)
- PIP4P2 (phosphatidylinositol-4,5-bisphosphate 4-phosphatase 2)
- PKP1 (plakophilin 1)
- PLA2G4A (phospholipase A2 group IVA)
- PLA2G7 (phospholipase A2 group VII)
- PLD6 (phospholipase D family member 6)
- PLEKHA2 (pleckstrin homology domain containing A2)
- PLXNA4 (plexin A4)
- POLR1B (RNA polymerase I subunit B)
- POU2F3 (POU class 2 homeobox 3)
- PPM1D (protein phosphatase, Mg2+/Mn2+ dependent 1D)
- PPM1L (protein phosphatase, Mg2+/Mn2+ dependent 1L)
- PTGIS (prostaglandin I2 synthase)
- PVRIG (PVR related immunoglobulin domain containing)
- PXDN (peroxidasin)
- RAD54L2 (RAD54 like 2)
- RBBP4 (RB binding protein 4, chromatin remodeling factor)
- RFTN2 (raftlin family member 2)
- RILPL1 (Rab interacting lysosomal protein like 1)
- RPAP2 (RNA polymerase II associated protein 2)
- RPL37A (ribosomal protein L37a)
- RPSA2 (ribosomal protein SA 2)
- SELPLG (selectin P ligand)
- SH3PXD2A (SH3 and PX domains 2A)
- SHOC2 (SHOC2 leucine rich repeat scaffold protein)
- SIGLEC15 (sialic acid binding Ig like lectin 15)
- SLC41A2 (solute carrier family 41 member 2)
- SLITRK4 (SLIT and NTRK like family member 4)
- SNTN (sentan, cilia apical structure protein)
- SNX1 (sorting nexin 1)
- SPAG7 (sperm associated antigen 7)
- STRN3 (striatin 3)
- TAF8 (TATA-box binding protein associated factor 8)
- TAL1 (TAL bHLH transcription factor 1, erythroid differentiation factor)
- TIMM10B (translocase of inner mitochondrial membrane 10B)
- TM9SF4 (transmembrane 9 superfamily member 4)
- TMEM105 (TMEM105 long non-coding RNA)
- TMEM120B (transmembrane protein 120B)
- TMEM236 (transmembrane protein 236)
- TNFSF8 (TNF superfamily member 8)
- TRAPPC2L (trafficking protein particle complex subunit 2L)
- TTC9C (tetratricopeptide repeat domain 9C)
- UBE2H (ubiquitin conjugating enzyme E2 H)
- UGDH (UDP-glucose 6-dehydrogenase)
- VAPA (VAMP associated protein A)
- WDR73 (WD repeat domain 73)
- YME1L1 (YME1 like 1 ATPase)
- ZC3H12B (zinc finger CCCH-type containing 12B)
- ZDHHC22 (zDHHC palmitoyltransferase 22)
- ZNF175 (zinc finger protein 175)
- ZNF280B (zinc finger protein 280B)
- ZNF419 (zinc finger protein 419)
- ZNF548 (zinc finger protein 548)
- ZNF610 (zinc finger protein 610)
- ZNF623 (zinc finger protein 623)

Weak evidence from HITS-CLIP, PMID 24906430 (3):
ASAH2, CPEB3, RNF152

Weak evidence from HITS-CLIP, PMID 27418678 (2):
TESPA1, LHFPL4

Weak evidence from Microarray, qRT-PCR, PMID 22815788 (6):
CAMK2N1, CPEB4, GID8, RMND5A, SYNPO2L, TIAM1

Weak evidence from Microarray, qRT-PCR, PMID 23689423 (1):
ANKRD49

Weak evidence from PAR-CLIP, HITS-CLIP, PMID 21572407 (5):
- ARF3 (ARF GTPase 3)
- EGR3 (early growth response 3)
- EPHB3 (EPH receptor B3)
- FAM180B (family with sequence similarity 180 member B)
- SYT5 (synaptotagmin 5)

Weak evidence from PAR-CLIP, PMID 20371350 (9):
- AK4 (adenylate kinase 4)
- DDX3X (DEAD-box helicase 3 X-linked)
- G3BP1 (G3BP stress granule assembly factor 1)
- P2RX3 (purinergic receptor P2X 3)
- PTPN14 (protein tyrosine phosphatase non-receptor type 14)
- RCBTB1 (RCC1 and BTB domain containing protein 1)
- RRAGD (Ras related GTP binding D)
- SHC3 (SHC adaptor protein 3)
- YWHAQ (tyrosine 3-monooxygenase/tryptophan 5-monooxygenase activation protein theta)

Weak evidence from PAR-CLIP, PMID 21572407 (17):
- KLF17 (KLF transcription factor 17)
- NBPF10 (NBPF member 10)
- MBNL3 (muscleblind like splicing regulator 3)
- KLF8 (KLF transcription factor 8)
- HOXB3 (homeobox B3)
- UBTF (upstream binding transcription factor)
- FRMD3 (FERM domain containing 3)
- INSIG1 (insulin induced gene 1)
- EID1 (EP300 interacting inhibitor of differentiation 1)
- RALGPS1 (Ral GEF with PH domain and SH3 binding motif 1)
- MLLT6 (MLLT6, PHD finger containing)
- LHFPL3 (LHFPL tetraspan subfamily member 3)
- CD3D (CD3 delta subunit of T-cell receptor complex)
- SEPHS1 (selenophosphate synthetase 1)
- TMEM33 (transmembrane protein 33)
- ATG10 (autophagy related 10)
- LY6G5B (lymphocyte antigen 6 family member G5B)

Weak evidence from PAR-CLIP, PMID 22012620 (7):
- ASB3 (ankyrin repeat and SOCS box containing 3)
- GPR75-ASB3 (GPR75-ASB3 readthrough)
- RAB32 (RAB32, member RAS oncogene family)
- RAD23B (RAD23 nucleotide excision repair protein B)
- SETD7 (SET domain containing 7, histone lysine methyltransferase)
- UTP4 (UTP4 small subunit processome component)
- ZNF486 (zinc finger protein 486)

Weak evidence from PAR-CLIP, PMID 22100165 (1):
- MXI1 (MAX interactor 1, dimerization protein)

Weak evidence from PAR-CLIP, PMID 23446348 (4):
CALR, ZNF268, USP51, KLHL15

Weak evidence from PAR-CLIP, PMID 23592263 (7):
RHOBTB3 QRFPR TXNDC5 ZDHHC20 NETO2 ERC1 UBXN7

Weak evidence from PAR-CLIP, PMID 26701625 (1):
TJAP1

Weak evidence from PAR-CLIP, PMID 27292025 (4):
RABGAP1, STX3, GNL3L, PUS10
